Reaction: GTP + MobA-M2 <-> Enzyme-ligand complex (SABIO-RK)

Also curated for: Escherichia coli EC 2.7.7.77 molybdenum cofactor guanylyltransferase (PMID 21081498).